NtrC regulon
Photorhabdus luminescens subsp. laumondii TTO1, RegPrecise 3

Biological process: Nitrogen assimilation
Effector: Phosphorylated NtrB, signal histidine kinase
Regulator family: Fis
Regulator locus tag: plu0235
Regulog: NtrC - Enterobacteriales
Regulator type: Transcription factor
Regulation mode: activator (repressor)
Size: 9 genes in 4 operons
Method: comparative genomics reconstruction; positions are relative to the first gene's start codon

Regulated operons:
Operon ntrB-ntrC
  Site: TGCACCAAAAAAGTGCA at -26 (score 5.7)
  ntrB (plu0236): Nitrogen regulation protein NR(II) (EC 2.7.3.-)
  ntrC (plu0235): Nitrogen regulation protein NR(I), Fis family
Operon glnA
  Sites: CGCACTAATATTGTGCG at -303 (score 5.1); TGCACCAATATAGTGCA at -272 (score 5.9)
  glnA (plu0237): Glutamine synthetase type I (EC 6.3.1.2)
Operon glnK-amtB
  Site: TGCACTAATTCGGTGCA at -173 (score 5.5)
  glnK (plu3857): nitrogen regulatory protein P-II
  amtB (plu3856): Ammonium transporter
Operon gltI-gltJ-gltK-gltL
  Site: TGCACCAAAAAAATGAT at -239 (score 4.2)
  gltI (plu1307): Glutamate-aspartate ABC transporter, substrate-binding component
  gltJ (plu1306): Glutamate-aspartate ABC transporter, transmembrane component 1
  gltK (plu1305): Glutamate-aspartate ABC transporter, transmembrane component 2
  gltL (plu1304): Glutamate-aspartate ABC transporter, ATP-binding component
